CMC4 (SGD:S000028514)
Organism: Saccharomyces cerevisiae S288C
Type: Gene Ontology causal activity model

Annotated activities:
- CMC4 has no recorded biological process [GO_REF:0000015]
- CMC4 has no recorded molecular function [GO_REF:0000015]
Other statements:
- CMC4 (located in mitochondrial intermembrane space) [PMID 19703468]